# HBP1 (HMG-box transcription factor 1)

Organism: Homo sapiens
Source: CollecTRI
Content: signed transcription factor to target gene interactions collected from curated and text-mined resources

Activated targets (9):
- CDKN2A (cyclin dependent kinase inhibitor 2A): ExTRI, TFactS; PMID 20581871, 21967847, 23249948
- CEBPA (CCAAT enhancer binding protein alpha): TFactS; PMID 16179914
- FASLG (Fas ligand): TFactS; PMID 16179914
- GATA1 (GATA binding protein 1): TFactS; PMID 16179914
- H1-0 (H1.0 linker histone): GEREDB; PMID 10958660
- H1-5 (H1.5 linker histone, cluster member): TFactS; PMID 10958660
- JUNB (JunB proto-oncogene, AP-1 transcription factor subunit): TFactS; PMID 16179914
- MPO (myeloperoxidase): ExTRI, GEREDB; PMID 11368363
- RUNX1 (RUNX family transcription factor 1): TFactS; PMID 16179914

Repressed targets (10):
- SPI1 (Spi-1 proto-oncogene): TFactS; PMID 16179914
- MIF (macrophage migration inhibitory factor): ExTRI, GEREDB, TFactS, TRRUST; PMID 20383199
- MYC (MYC proto-oncogene, bHLH transcription factor): ExTRI, GEREDB, TFactS; PMID 16179914, 9030690
- CCNE1 (cyclin E1): TFactS; PMID 16179914
- CCND3 (cyclin D3): TFactS; PMID 16179914
- CDKN1A (cyclin dependent kinase inhibitor 1A): ExTRI, TFactS, TRRUST; PMID 10030670, 11748232
- MYB (MYB proto-oncogene, transcription factor): TFactS; PMID 16179914
- NCF1 (neutrophil cytosolic factor 1): DoRothEA-A, GOA, SIGNOR, TFactS, TRRUST; PMID 15024088, 18258815
- CCND1 (cyclin D1): ExTRI, GEREDB, TFactS; PMID 11500377, 15024088, 16179914, 22331597
- DNMT1 (DNA methyltransferase 1): ExTRI, TRRUST; PMID 23249948

Targets with no sign in the literature, counted as activated by default (30):
- BAX (BCL2 associated X, apoptosis regulator): ExTRI; PMID 11748232
- BCL2 (BCL2 apoptosis regulator): ExTRI; PMID 22331597
- BECN1 (beclin 1): ExTRI; PMID 21944254
- BMP2 (bone morphogenetic protein 2): ExTRI; PMID 23928875
- BTG1 (BTG anti-proliferation factor 1): ExTRI; PMID 25117713
- CD74 (CD74 molecule): ExTRI; PMID 19223331
- COL2A1 (collagen type II alpha 1 chain): ExTRI; PMID 23860260
- CREBBP (CREB binding lysine acetyltransferase): ExTRI; PMID 21967847
- H1-2 (H1.2 linker histone, cluster member): ExTRI; PMID 19158276
- HBP1 (HMG-box transcription factor 1): ExTRI; PMID 21967847
- HMGB1 (high mobility group box 1): ExTRI; PMID 22108005
- IFNAR1 (interferon alpha and beta receptor subunit 1): ExTRI; PMID 19501422
- IL1B (interleukin 1 beta): ExTRI; PMID 18173740, 19158276
- IL2 (interleukin 2): ExTRI; PMID 23195496
- IRS1 (insulin receptor substrate 1): ExTRI; PMID 22236369
- MAP1LC3A (microtubule associated protein 1 light chain 3 alpha): ExTRI; PMID 21864037
- MAPK14 (mitogen-activated protein kinase 14): ExTRI; PMID 14612426
- MATN1 (matrilin 1): ExTRI; PMID 23860260
- MCL1 (MCL1 apoptosis regulator, BCL2 family member): ExTRI; PMID 22108005
- MRGPRF (MAS related GPR family member F): ExTRI; PMID 18692049
- NCF1C (neutrophil cytosolic factor 1C (pseudogene)): ExTRI; PMID 15024088
- NFKBIA (NFKB inhibitor alpha): ExTRI; PMID 19158276
- PAX7 (paired box 7): ExTRI; PMID 22328527
- RB1 (RB transcriptional corepressor 1): ExTRI; PMID 16966377, 18031610
- SQSTM1 (sequestosome 1): ExTRI; PMID 20927132
- TLR2 (toll like receptor 2): ExTRI; PMID 19652887
- TNF (tumor necrosis factor): ExTRI; PMID 18218727, 19158276
- TNNT2 (troponin T2, cardiac type): ExTRI; PMID 18951515
- TP63 (tumor protein p63): ExTRI; PMID 20523354
- TP73 (tumor protein p73): ExTRI; PMID 11748232
